# HTR1B
Organism: Homo sapiens

Complexes listed under this subunit:
- HTR1A-HTR1B complex: HTR1A, HTR1B [CORUM, Compleat; PMID 11854302]
- HTR1D-HTR1B complex: HTR1D, HTR1B [CORUM, Compleat; PMID 11854302]
- HTR1B homodimer complex: HTR1B x2 [CORUM, PDB; PMID 11854302; PDB:5v54]